Pathway: S-adenosyl-L-methionine biosynthesis
Organism: Halalkalibacterium halodurans (strain ATCC BAA-125 / DSM 18197 / FERM 7344 / JCM 9153 / C-125) (Bacillus halodurans)

Class: Amino-acid biosynthesis

Sub-pathway: S-adenosyl-L-methionine from L-methionine
Step 1 of 1: S-adenosylmethionine synthase, gene metK (BH3300), UniProt Q9K7Q9, EC 2.5.1.6
  L-methionine + ATP + H2O = S-adenosyl-L-methionine + phosphate + diphosphate [RHEA:21080]
  Cofactors: Mg(2+), K(+)
  Location: Cytoplasm
  Evidence for the pathway: by sequence model
